Modifying skin pigmentation – approaches through intrinsic biochemistry and exogenous agents
Modifying skin pigmentation – approaches through intrinsic biochemistry and exogenous agents. Michaela Brenner, et al. Drug Discov Today Dis Mech. ;5(2):e189-e199. PMC2678743, Figure 1

Three enzymes are indispensable for the synthesis of melanin (eu- and pheo-melanogenesis as discussed in the text). Tyrosinase (TYR) is the rate-limiting enzyme for initial melanogenesis; DOPAchrome tautomerase (DCT) and tyrosinase-related protein 1 (TYRP1) are also involved in modulating eumelanogenesis. So far, no specific enzymes related to pheomelanogenesis have been detected. Other melanosome-specific proteins that help modulate melanin biosynthesis are listed.

Automatic matches of the figure's words to Homo sapiens gene names (unchecked): TYR, PMEL, GPR143, DCT, TYRP1, SLC45A2
